Organism: Anoxybacillus flavithermus (strain DSM 21510 / WK1)

Sub-pathway: phosphatidylethanolamine from CDP-diacylglycerol
Step 2 of 2: Phosphatidylserine decarboxylase proenzyme, gene psd (Aflv_0809), UniProt B7GKA2, EC 4.1.1.65
  a 1,2-diacyl-sn-glycero-3-phospho-L-serine + H(+) = a 1,2-diacyl-sn-glycero-3-phosphoethanolamine + CO2 [RHEA:20828]
  Cofactors: pyruvate
  Location: Cell membrane; Peripheral membrane protein
  Evidence for the pathway: by sequence model

Pathway: phosphatidylethanolamine biosynthesis (phospholipid metabolism) in Anoxybacillus flavithermus (strain DSM 21510 / WK1).
